Possible Homo sapiens genes, matched automatically to the figure's text: TYK2, CISH, STAT6, STAT1, JAK3, STAT3, STAT4, STAT5A, STAT2, STAT5B, JAK1, JAK2

Caption: SOCS induction by and inhibition of the JAK/STAT pathway. (1) Extracellular cytokines cause dimerization of their cognate transmembrane receptors. This brings intracellular receptor-associated JAK proteins into proximity to cross-phosphorylate each other and tyrosine residues on the receptors. (2) STAT proteins dock at phosphotyrosines on intracellular receptor subunits. (3) JAK proteins phosphorylate STAT proteins, activating them. (4) Activated STAT proteins undock from their receptors, dimerize, and translocate to the nucleus. (5) STAT proteins act as transcription factors for dozens of immune targets, including SOCS. (6) Functioning in the cytoplasm, SOCS proteins can bind various phosphotyrosines on intracellular receptors, blocking STATs from their native docking sites. (7) With their KIR domains, SOCS1 and SOCS3 can inhibit the kinase activity of JAK proteins, preventing tyrosine phosphorylation of STAT proteins. (8) SOCS boxes facilitate ubiquitination of SOCS-bound protein targets for proteasomal degradation. Abbreviations: suppressor of cytokine signaling (SOCS), Janus kinase (JAK), signal transducers and activators of transcription (STAT), kinase inhibitory region (KIR). See Akhtar and Benveniste ().
Paper: SOCS and Herpesviruses, With Emphasis on Cytomegalovirus Retinitis. Christine I. Alston, et al. Front Immunol. 2019;10:732. PMC6470272, Figure 2
Pathway figure: SOCS induction by and inhibition of the JAK/STAT pathway
